Pathway: coenzyme F0 biosynthesis
Organism: Methanococcus maripaludis (strain C6 / ATCC BAA-1332)

Class: Cofactor biosynthesis

Member: 7,8-didemethyl-8-hydroxy-5-deazariboflavin synthase, gene cofG (MmarC6_1779), UniProt A9AB67, EC 4.3.1.32
  5-amino-5-(4-hydroxybenzyl)-6-(D-ribitylimino)-5,6-dihydrouracil + S-adenosyl-L-methionine = 7,8-didemethyl-8-hydroxy-5-deazariboflavin + 5'-deoxyadenosine + L-methionine + NH4(+) + H(+) [RHEA:55204]
  Cofactors: [4Fe-4S] cluster
  Evidence for the pathway: by sequence model
Member: 5-amino-6-(D-ribitylamino)uracil--L-tyrosine 4-hydroxyphenyl transferase, gene cofH (MmarC6_0893), UniProt A9A8N5, EC 2.5.1.147
  5-amino-6-(D-ribitylamino)uracil + L-tyrosine + S-adenosyl-L-methionine = 5-amino-5-(4-hydroxybenzyl)-6-(D-ribitylimino)-5,6-dihydrouracil + 2-iminoacetate + 5'-deoxyadenosine + L-methionine + H(+) [RHEA:55200]
  Cofactors: [4Fe-4S] cluster
  Function: Catalyzes the radical-mediated synthesis of 5-amino-5-(4-hydroxybenzyl)-6-(D-ribitylimino)-5,6-dihydrouracil from 5-amino-6-(D-ribitylamino)uracil and L-tyrosine.
  Evidence for the pathway: by sequence model
